Cluster of transcripts identifies a transition stage initiating leafy head growth in heading morphotypes of Brassica
A cluster of transcripts identifies a transition stage initiating leafy head growth in heading morphotypes of Brassica . Kang Zhang, et al. Plant J. 2022 May;110(3):688-706. PMC9314147, F7

Hypothetical regulatory model to help explain the transcriptional dynamics during the heading differentiation process in Chinese cabbage.The rosette stage is accompanied by enhanced photosynthesis and many other primary metabolisms. The transition stage (our primary contribution to this discussion), in which the development of the folding and erect leaf begins, is considered a particularly important stage. Exogenous stimuli, such as low temperatures, are, hypothetically, sensed by sensor proteins. Plant hormones and second messenger Ca2+ are then activated, and the signals of which are transmitted and magnified through the MAPK signaling pathway and other kinases such as CaMs. These enhanced signals triggered many biological processes and promoted the asymmetric growth of leaves in which essential adaxial and abaxial identities have already been set. In the heading growth stage, many growth‐related processes were activated (indicated by the purple ribbon). In the heading mature stage, the re‐enhanced hormonal pathways (indicated by the light orange ribbon), promoted the formation of the leafy head and boost biomass. BR, brassinosteroid.
